Regulon: WRKY17 regulon
Species: Arabidopsis thaliana
Database: ATRM (Arabidopsis Transcriptional Regulatory Map)
Regulator gene: AT2G24570, WRKY DNA-binding protein 17

Activated targets (3):
- LOX2 (AT3G45140), lipoxygenase 2: PMID 17114354
- WRKY11 (AT4G31550), WRKY DNA-binding protein 11: PMID 17114354
- AOS (AT5G42650), allene oxide synthase: PMID 17114354

Repressed targets (2):
- WRKY54 (AT2G40750), WRKY DNA-binding protein 54: PMID 17114354
- WRKY70 (AT3G56400), WRKY DNA-binding protein 70: PMID 17114354
